mmu-miR-33-5p
Mus musculus, miRTarBase

Content: experimentally tested microRNA to target interactions; genes are those of the organism named

Repressed targets with strong evidence (5):
- Abca1 (ATP-binding cassette, sub-family A member 1): Luciferase reporter assay (site TGTACTGATACTATTCAATGCAATGCAATTCAATGCAA, TGTACTGATACTATTCAATGCAATGCAGGGTGGGTTGA); PMID 20566875
- Abcg1 (ATP binding cassette subfamily G member 1): Luciferase reporter assay (site CGCAATGCAACGCAATG, CGCTTTGCAACGCAATGC); Luciferase reporter assay (site ACGCAATGCAACGCAATGCAG, ACGCAATGCAGGGTGGGTTGG); PMID 20466885, 20566875
- Ccl2 (C-C motif chemokine ligand 2): Luciferase reporter assay (site acuaaaauuucuuaAAUGCAa, acuaaaauuucuuaAccGaAa); PMID 27129293
- Hmga2 (high mobility group AT-hook 2): Immunofluorescence, Luciferase reporter assay, qRT-PCR, Western blot (site GGGGACACAGUUUAACAAUGCAA, GGGGACACAGUUUAUGUUACGUG); PMID 26980108
- Nrip1 (nuclear receptor interacting protein 1): Luciferase reporter assay, qRT-PCR (site AAUGCAC); PMID 21285396

Weak evidence from HITS-CLIP, PMID 21258322 (3):
- Dsg3 (desmoglein 3)
- Kctd1 (potassium channel tetramerisation domain containing 1)
- Crx (cone-rod homeobox)

Weak evidence from HITS-CLIP, PMID 23142080 (6):
- Ammecr1l (AMME chromosomal region gene 1-like)
- Asxl2 (ASXL transcriptional regulator 2)
- Celf2 (CUGBP, Elav-like family member 2)
- Ern2 (endoplasmic reticulum to nucleus signalling 2)
- Man1a2 (mannosidase, alpha, class 1A, member 2)
- Zzef1 (zinc finger, ZZ-type with EF hand domain 1)

Weak evidence from HITS-CLIP, PMID 23597149 (3):
Ang, Cntn3, Kcnj2

Weak evidence from HITS-CLIP, PMID 25083871 (1):
Arid2
